MNXR198495: Octaprenyl pyrophosphate synthase

Reaction: 5 diphosphate (MNXM11) + octaprenyl diphosphate (MNXM1372304) = farnesyl diphosphate (MNXM1363834) + 5 isopentenyl diphosphate (MNXM83)
Mass and charge balanced.
Compounds:
- diphosphate (MNXM11; chebi:33019), HO7P2, charge -3, SMILES [H]OP(=O)([O-])OP(=O)([O-])[O-]
- octaprenyl diphosphate (MNXM1372304; chebi:53045), C40H68O7P2, charge 0, SMILES CC(C)=CCCC(C)=CCCC(C)=CCCC(C)=CCCC(C)=CCCC(C)=CCCC(C)=CCCC(C)=CCOP(=O)(O)OP(=O)(O)O
- farnesyl diphosphate (MNXM1363834; chebi:50277), C15H28O7P2, charge 0, SMILES CC(C)=CCCC(C)=CCCC(C)=CCOP(=O)(O)OP(=O)(O)O
- isopentenyl diphosphate (MNXM83; chebi:128769), C5H9O7P2, charge -3, SMILES C=C(C)CCOP(=O)([O-])OP(=O)([O-])[O-]
EC numbers: 2.5.1.90 (all-trans-octaprenyl-diphosphate synthase)

The same reaction in each source database:
- BiGG OCTDPS (Octaprenyl pyrophosphate synthase): All-trans-Octaprenyl diphosphate + 5 Diphosphate = Farnesyl diphosphate + 5 Isopentenyl diphosphate
